Pathway: NAD(+) biosynthesis
Organism: Drosophila melanogaster (Fruit fly)

Class: Cofactor biosynthesis

Sub-pathway: NAD(+) from nicotinamide D-ribonucleotide
Step 1 of 1: Nicotinamide-nucleotide adenylyltransferase, gene Nmnat, UniProt Q9VC03, EC 2.7.7.1, 2.7.7.18
  beta-nicotinamide D-ribonucleotide + ATP + H(+) => diphosphate + NAD(+) [RHEA:21360] PMID:17132048, PMID:19403820, PMID:26616331
  nicotinate beta-D-ribonucleotide + ATP + H(+) = deamido-NAD(+) + diphosphate [RHEA:22860]
  Location: Nucleus. Cytoplasm. Presynaptic active zone. [Isoform C]: Nucleus. [Isoform D]: Cytoplasm
  Evidence for the pathway: experimental (PMID:17132048, PMID:19403820, PMID:26616331)

Sub-pathway: nicotinate D-ribonucleotide from nicotinate
Step 1 of 1: Nicotinate phosphoribosyltransferase, gene Naprt, UniProt Q9VQX4, EC 6.3.4.21
  5-phospho-alpha-D-ribose 1-diphosphate + nicotinate + ATP + H2O = nicotinate beta-D-ribonucleotide + ADP + phosphate + diphosphate [RHEA:36163]
  Cofactors: Mg(2+), Mn(2+)
  Evidence for the pathway: by similarity

Sub-pathway: deamido-NAD(+) from nicotinate D-ribonucleotide
Step 1 of 1: Nicotinamide-nucleotide adenylyltransferase, gene Nmnat, UniProt Q9VC03, EC 2.7.7.1, 2.7.7.18
  beta-nicotinamide D-ribonucleotide + ATP + H(+) => diphosphate + NAD(+) [RHEA:21360] PMID:17132048, PMID:19403820, PMID:26616331
  nicotinate beta-D-ribonucleotide + ATP + H(+) = deamido-NAD(+) + diphosphate [RHEA:22860]
  Location: Nucleus. Cytoplasm. Presynaptic active zone. [Isoform C]: Nucleus. [Isoform D]: Cytoplasm
  Evidence for the pathway: curator inference

Sub-pathway: NAD(+) from deamido-NAD(+) (L-Gln route)
Step 1 of 1: Glutamine-dependent NAD(+) synthetase, gene Nadsyn, UniProt Q9VYA0, EC 6.3.5.1
  deamido-NAD(+) + L-glutamine + ATP + H2O = L-glutamate + AMP + diphosphate + NAD(+) + H(+) [RHEA:24384]
  Function: Catalyzes the ATP-dependent amidation of deamido-NAD to form NAD. Uses L-glutamine as a nitrogen source (By similarity). Because of its role in energy metabolism, involved in the modulation of aged-related cardiac function, mobility, and lifespan (PubMed:27448710).
  Evidence for the pathway: by similarity

Sub-pathway: quinolinate from L-kynurenine
Step 1 of 3: Kynurenine 3-monooxygenase, gene cn, UniProt A1Z746, EC 1.14.13.9
  L-kynurenine + NADPH + O2 + H(+) = 3-hydroxy-L-kynurenine + NADP(+) + H2O [RHEA:20545]
  Cofactors: FAD
  Location: Mitochondrion. Membrane; Multi-pass membrane protein
  Function: Catalyzes the hydroxylation of L-kynurenine (L-Kyn) to form 3-hydroxy-L-kynurenine (L-3OHKyn) (By similarity). 3-hydroxy-L-kynurenine is an essential precursor for the ommochrome pigment biosynthesis pathway involved in eye color (PubMed:21636279, PubMed:9569641). Probably not involved in the synthesis of quinolinic acid (Probable).
  Evidence for the pathway: by sequence model
